MNXR159460: Uptake of Losartan-E3174 into hepatocytes

Reaction: losartan carboxylic acid (MNXM1108319) [side 1] + chloride (MNXM735978) [side 2] = losartan carboxylic acid (MNXM1108319) [side 2] + chloride (MNXM735978) [side 1]
Mass and charge balanced. Transport between compartments.
Compounds:
- losartan carboxylic acid (MNXM1108319; chebi:74125), C22H21ClN6O2, charge 0, SMILES CCCCC1=NC(Cl)=C(C(=O)O)N1CC1=CC=C(C2=CC=CC=C2C2=NN=NN2)C=C1
- chloride (MNXM735978; chebi:17996), Cl, charge -1, SMILES [Cl-]

The same reaction in each source database:
- BiGG LST4EXPthc (Uptake of Losartan-E3174 into hepatocytes): Chloride [extracellular] + Losartan-E3174/ losartan-M6 [cytosol] = Chloride [cytosol] + Losartan-E3174/ losartan-M6 [extracellular]
